Curated chemical-gene interactions, Comparative Toxicogenomics Database
Organism: Mus musculus

The compound results in increased expression of protein:
- Orm1 (PMID 20025956)

Compound: 1,2-diamino-4-nitrobenzene (MeSH C012277)
